Type: synthetic organic

Targets:
1. α1D-adrenoceptor [Adra1d] (antagonist; pEC50 9.1; rat; PMID 24992070)
2. α1D-adrenoceptor [ADRA1D] (antagonist; pKi 10.2; human; PMID 24992070)

Ligand: RX18